USP19
Organism: Homo sapiens
Identifier: O94966
Protein name: Ubiquitin carboxyl-terminal hydrolase 19

Regulation collected from pathway and interaction resources:
1. ATM (Serine-protein kinase ATM) acts on USP19 [SPIKE; PMID 17525332]
2. Binding partners, no direction known: SIAH1 [HINT, Lit-BM-17; PMID 22128162, 23500468, 27776223, 33961781]; SIAH2 [HINT, Lit-BM-17; PMID 22128162, 23500468]; UBC [BioGRID, HINT; PMID 35613680, 24356957, 28190767, 29576527]

Intercellular roles and location: intracellular, transmembrane